# LSM2
Organism: Homo sapiens
Identifier: Q9Y333
Protein name: U6 snRNA-associated Sm-like protein LSm2

Regulation collected from pathway and interaction resources:
1. ATM (Serine-protein kinase ATM) acts on LSM2 [SPIKE; PMID 17525332]
2. Signalling regulators without a cited paper, each activates LSM2: XRN1 [Wang]
3. FOXP3 (Forkhead box protein P3) regulates transcription of LSM2 [HTRIdb; PMID 20554955]
4. Binding partners, no direction known: CLNS1A [HINT, HuRI, IntAct; PMID 35271311, 22365833, 25416956, 32296183]; CRMP1 [HPRD, SPIKE; PMID 16169070]; DNAJA1 [HPRD, Lit-BM-17, SPIKE; PMID 14667819, 15231747, 16189514]; ERG28 [HPRD, SPIKE; PMID 16169070]; EXOSC10 [HPRD, SPIKE; PMID 15231747, 17145710]; GBP2 [HPRD, SPIKE; PMID 16169070]; LSM1 [HINT, HPRD, HuRI, IntAct, SPIKE, Wang; PMID 11920408, 19628699, 33961781, 15231747, 32296183, 16189514]; LSM3 [HINT, HPRD, HuRI, IntAct, Lit-BM-17, SPIKE, Wang; PMID 11920408, 19628699, 26912367, 28781166, 29997244, 30315277, 30975767, 31467278, 33243851, 33961781, 37398436, 38658629, 38778104, 14667819, 15231747, 16169070, 16189514, 21516116, 22365833, 25416956, 27107012, 32296183, 32814053]; LSM4 [HINT, SPIKE, Wang; PMID 19628699, 33961781, 16189514]; LSM5 [HINT, HPRD, SPIKE, Wang; PMID 19628699, 33961781, 11920408, 16189514]; LSM6 [HINT, HPRD, HuRI, IntAct, SPIKE, Wang; PMID 11920408, 19628699, 30975767, 33961781, 22365833, 32296183, 16189514]; LSM7 [HINT, HPRD, HuRI, IntAct, Lit-BM-17, SPIKE; PMID 11920408, 19628699, 33961781, 14667819, 15231747, 22365833, 32296183, 17145710]; LSM8 [HINT, IntAct, Lit-BM-17; PMID 11920408, 19628699, 26912367, 28781166, 30315277, 30975767, 33243851, 38658629, 38778104, 14667819, 15231747, 22365833]; MAGEA6 [HuRI, IntAct; PMID 25416956, 32296183]; NAA38 [HPRD, SPIKE; PMID 11920408, 14667819, 15231747, 17145710]; RSRC1 [HPRD, SPIKE; PMID 16169070]; SMN1 [HPRD, SPIKE; PMID 10851237, 16189514]; SNRPB [HINT, HuRI; PMID 35271311]; SNRPD2 [HINT, HPRD, IntAct, Lit-BM-17, SPIKE; PMID 35271311, 14667819, 15231747, 22365833, 16189514]; SNRPE [HINT, HPRD, IntAct, Lit-BM-17, SPIKE; PMID 33961781, 14667819, 15231747, 16189514]; ZBTB16 [HPRD, SPIKE; PMID 16169070]; ZNF408 [HPRD, Lit-BM-17, SPIKE; PMID 14667819, 15231747, 16189514]

Intercellular roles and location: intracellular